Organism: Saccharomyces cerevisiae S288C

Components:
1. the complex BBP-MUD2 branchpoint-binding complex (CPX-1417)
2. the complex U1 small nuclear ribonucleoprotein complex (CPX-23)
3. UniProt EBI-16716764
4. PRP5 (Pre-mRNA-processing ATP-dependent RNA helicase PRP5, UniProt P21372)

All protein subunits: LUC7, MSL5, MUD1, MUD2, NAM8, PRP39, PRP40, PRP42, PRP5, SMB1, SMD1, SMD2, SMD3, SME1, SMX2, SMX3, SNP1, SNU56, SNU71, YHC1
Evidence: biological system reconstruction evidence based on inference from background scientific knowledge used in manual assertion (ECO:0005547)
References: PMID 22762203

Complex: Spliceosomal commitment complex
Complex Portal accession: CPX-1418
Also called: CC

Formation of this complex is the first defined step in the yeast splicing pathway and is responsible for intron recognition, which targets pre-mRNA to the splicing pathway. Binding of the 5-prime end of U1 snRNP (CPX-23) to the 5-prime splice site through base-pairing forms first a basal complex only dependent on a 5-prime splice site (CC1) and then a more stable second complex dependent on a branchpoint as well as a 5-prime splice site region (CC2). Interactions between the BBP-MUD2 branchpoint-binding complex (CPX-1417) and the U1 snRNP protein PRP40 (P33203) defines a bridge between the two ends of the intron. PRP5 may interact with U1 snRNP and other proteins to bridge the 5' splice site and the UACUAACA box of the pre-mRNA's branchpoint region. It may also recruit U2 snRNP (CPX-26) which binds to the intron branch site of the commitment complex to form the pre-spliceosome in an ATP dependent step.

Gene Ontology: commitment complex (GO:0000243); pre-mRNA 5'-splice site binding (GO:0030627); nucleus (GO:0005634); mRNA splicing, via spliceosome (GO:0000398)